Sulfenic and sulfinic acid redox cycles
The Redox Biochemistry of Protein Sulfenylation and Sulfinylation. Mauro Lo Conte, et al. J Biol Chem. 2013 Sep 13;288(37):26480-26488. PMC3772195, F2

Sulfenic and sulfinic acid redox cycles. A, RSOH can be directly reduced to free thiol by Trx, although the importance of this pathway in cells is still debated (Cycle 1). RSOH can also react with GSH to generate a mixed disulfide (although not all protein-SOHs are accessible to GSH), which is subsequently reduced by glutaredoxin (Grx; Cycle 2). B, in the presence of a neighboring Cys residue, RSOH forms an internal disulfide that is later reduced by Trx (Cycle 3). C, typical eukaryotic 2-Cys Prxs are inactivated by overoxidation to sulfinic acid (Step 1). Srx restores the sulfenic acid group using an ATP-dependent mechanism in which an activated sulfinic phosphoryl ester is generated (Step 2). This intermediate collapses to form a thiosulfinate moiety with Cys-99 of Srx (Step 3). It has been proposed that this intramolecular thiosulfinate is finally resolved by a common cellular reductant, such as GSH or Trx, with consequent release of Prx-SOH (Step 4).
